2-methylisoborneol biosynthesis (MetaCyc pathway; reactions matched in BKMS-react)

1. S-adenosyl-L-methionine + geranyl diphosphate = S-adenosyl-L-homocysteine + (E)-2-methylgeranyl diphosphate
   enzyme: geranyl diphosphate 2-C-methyltransferase (EC 2.1.1.255)
   note: natural substrates
   ids: MetaCyc RXN-12975; SABIO-RK 14860; BRENDA BR49888
2. (E)-2-methylgeranyl diphosphate + H2O = 2-methylisoborneol + diphosphate
   enzyme: 2-methylisoborneol synthase (EC 4.2.3.118)
   note: natural substrates
   ids: MetaCyc RXN-12976; SABIO-RK 14859; BRENDA BR50081
Gene names in square brackets are Swiss-Prot proteins with that EC number.